MNXR156873: Exchange of LeuLeuTrp

Reaction: Leucyl-Leucyl-Tryptophan (MNXM744766) [side 1] = Leucyl-Leucyl-Tryptophan (MNXM744766) [side 2]
Mass and charge balanced. Transport between compartments.
Compounds:
- Leucyl-Leucyl-Tryptophan (MNXM744766; biggM:leuleutrp), C23H34N4O4, charge 0, SMILES CC(C)C[C@@H](N)C(=O)N[C@@H](CC(C)C)C(=O)N[C@H](CC1=CNC2=C1C=CC=C2)C(=O)O

The same reaction in each source database:
- BiGG EX_leuleutrp_e (Exchange of LeuLeuTrp): Leucyl-Leucyl-Tryptophan [model boundary] = Leucyl-Leucyl-Tryptophan [extracellular]
